3,4,3',4'-tetrachlorobiphenyl
Salmo salar, Comparative Toxicogenomics Database, MeSH C028451

3,4,3',4'-tetrachlorobiphenyl results in increased expression of mRNA:
- AHR1, AHRR, CYP1A1 (PMID 17291011)

3,4,3',4'-tetrachlorobiphenyl results in decreased expression of mRNA:
- AHR1B, ARNT, ESR2 (PMID 17291011)

Interactions in context:
- [4-nonylphenol co-treated with 3,4,3',4'-tetrachlorobiphenyl] results in decreased expression of AHR1 mRNA (PMID 17291011)
- alpha-naphthoflavone inhibits the reaction [3,4,3',4'-tetrachlorobiphenyl results in increased expression of AHR1 mRNA] (PMID 17291011)
- [3,4,3',4'-tetrachlorobiphenyl co-treated with Fulvestrant] results in increased expression of AHR1B mRNA (PMID 17291011)
- [3,4,3',4'-tetrachlorobiphenyl co-treated with Tamoxifen] results in increased expression of AHR1B mRNA (PMID 17291011)
- [4-nonylphenol co-treated with 3,4,3',4'-tetrachlorobiphenyl] results in decreased expression of AHR1B mRNA (PMID 17291011)
- alpha-naphthoflavone promotes the reaction [3,4,3',4'-tetrachlorobiphenyl results in decreased expression of AHR1B mRNA] (PMID 17291011)
- 4-nonylphenol inhibits the reaction [3,4,3',4'-tetrachlorobiphenyl results in increased expression of AHRR mRNA] (PMID 17291011)
- alpha-naphthoflavone inhibits the reaction [3,4,3',4'-tetrachlorobiphenyl results in increased expression of AHRR mRNA] (PMID 17291011)
- alpha-naphthoflavone affects the reaction [3,4,3',4'-tetrachlorobiphenyl results in decreased expression of ARNT mRNA] (PMID 17291011)
- 4-nonylphenol inhibits the reaction [3,4,3',4'-tetrachlorobiphenyl results in increased expression of CYP1A1 mRNA] (PMID 17291011)
- alpha-naphthoflavone inhibits the reaction [3,4,3',4'-tetrachlorobiphenyl results in increased expression of CYP1A1 mRNA] (PMID 17291011)
- [4-nonylphenol co-treated with 3,4,3',4'-tetrachlorobiphenyl] results in increased expression of ESR1 mRNA (PMID 17291011)
- alpha-naphthoflavone inhibits the reaction [3,4,3',4'-tetrachlorobiphenyl results in increased expression of ESR1 mRNA] (PMID 17291011)
- [4-nonylphenol co-treated with 3,4,3',4'-tetrachlorobiphenyl] results in decreased expression of ESR2 mRNA (PMID 17291011)
- alpha-naphthoflavone inhibits the reaction [3,4,3',4'-tetrachlorobiphenyl results in decreased expression of ESR2 mRNA] (PMID 17291011)
- Fulvestrant inhibits the reaction [[4-nonylphenol co-treated with 3,4,3',4'-tetrachlorobiphenyl] results in decreased expression of ESR2 mRNA] (PMID 17291011)
- Tamoxifen inhibits the reaction [[4-nonylphenol co-treated with 3,4,3',4'-tetrachlorobiphenyl] results in decreased expression of ESR2 mRNA] (PMID 17291011)
